MNXR115806: D-lactate-2-sulfatase

Reaction: (S)-2-O-sulfolactic acid + H2O = (S)-lactate + 3 H(+) + sulfate
Mass and charge balanced.
EC numbers: 3.1.6.17 (D-lactate-2-sulfatase)

The same reaction in each source database:
- MetaCyc D-LACTATE-2-SULFATASE-RXN: H2O + (S)-2-O-sulfonatolactate => H+ + sulfate + (S)-lactate
- ModelSEED rxn01055 (D-lactate-2-sulfatase; (R)-2-O-sulfolactate 2-sulfohydrolase; (S)-2-O-Sulfolactate 2-sulfohydrolase; (S)-2-O-sulfolactate 2-sulfohydrolase (incorrect stereochemistry); D-LACTATE-2-SULFATASE-RXN.c): H2O + (S)-2-O-Sulfolactate = Sulfate + H+ + L-Lactate
